# Nitrogen mustard N-oxide
KEGG compound C19274

[Properties]
  Formula: C5H11Cl2NO
  Exact mass: 171.0218
  Mol weight: 172.05

[Cross-references]
  CAS: 126-85-2
  PubChem: 124489946
  ChEBI: 82354
